Possible Homo sapiens genes, matched automatically to the figure's text: PRKAR2A, MSC, PRKACG, PRKAR1A, PRKACA, PRKACB, GNAL, KRAS, NUCB1, RORC, TERF2IP, PRKAR1B, GNAS, PRKAR2B, HRAS, ZNF143, NRAS, FHL1

Caption: (A) Initial model for the transcription system at RP promoters. Sfp1 localization is controlled by various signals and in turn influences the localization of Ifh1 and Fhl1. As suggested by synthetic lethal interactions, Sch9 modulates RP transcription by a pathway parallel to Sfp1/Fhl1/Ifh1/Rgm1, perhaps by phosphorylating Rap1. Sfp1, Fhl1, and Rgm1 likely bind to the promoter directly via still uncharacterized sequence elements (gray box) (; ; ). Ifh1 and Fhl1 may activate RP transcription by switching Rap1 (or Abf1) between intrinsic transcriptional activation (A) and repressive (R) functions. (B) Summary of transcription factor localization correlated with active and inactive (carbon starvation) RP transcription. Two possible nonmutually exclusive models explain the nucleolar relocalization of Ifh1 and Fhl1 upon carbon starvation. (Left) In the first model, unbound Ifh1 and Fhl1 are sequestered in or near the nucleolus (nucl), where they may have additional functions, such as repressing rRNA transcription. In the second model, Ifh1 and Fhl1 and repressed RP promoters are drawn into the nucleolar region upon carbon starvation. (C) A model of Start entry. Ribosome synthesis rates and ploidy establish the critical cell size threshold, which represses the SBF and MBF transcription factor complexes by an unknown mechanism. Cell size or a parameter that correlates with size, such as translation rate, signals to Cln3 and/or Bck2 to activate SBF and MBF. The model is complicated by the effects of ribosome synthesis on translation and by increased Cln3 abundance in rich nutrient conditions (dashed line).
Paper: A dynamic transcriptional network communicates growth potential to ribosome synthesis and critical cell size. Paul Jorgensen, et al. Genes Dev. 2004 Oct 15;18(20):2491-2505. PMC529537, Figure 9
Pathway figure: Initial model for the transcription system at RP promoters
